A KEGG module

[Reaction steps]
1) Putrescine => N-Acetylputrescine. N-Acetylputrescine + H2O <=> Acetate + Putrescine (R01156, EC 3.5.1.62).
2) N-Acetylputrescine => N4-Acetylaminobutanal. N-Acetylputrescine + H2O + Oxygen <=> N4-Acetylaminobutanal + Ammonia + Hydrogen peroxide (R04025, EC 1.4.3.4); catalysed by monoamine oxidase (MAO, aofH, K00274). Genes: human MAOA, MAOB.
3) N4-Acetylaminobutanal => 4-Acetamidobutanoate. N4-Acetylaminobutanal + NAD+ + H2O <=> 4-Acetamidobutanoate + NADH + H+ (R05050, EC 1.2.1.3); catalysed by aldehyde dehydrogenase (NAD+) (ALDH, K00128), aldehyde dehydrogenase family 9 member A1 (ALDH9A1, K00149), aldehyde dehydrogenase family 7 member A1 (ALDH7A1, K14085). Genes: human ALDH2, ALDH1B1, ALDH3A2, ALDH9A1, ALDH7A1; budding yeast ALD5, HFD1, ALD3, ALD2, ALD4, ALD6; Arabidopsis ALDH2B7, ALDH3H1, ALDH2B4, ALDH22A1, ALDH3I1, ALDH3F1, ALDH7B4.
4) 4-Acetamidobutanoate => 4-Aminobutanoate. 4-Aminobutanoate + Acetate <=> 4-Acetamidobutanoate + H2O (R01987, EC 3.5.1.63).

[Required orthologs, block by block]
1) diamine N-acetyltransferase (speG, SAT, K00657)
2) monoamine oxidase (MAO, aofH, K00274)
3) aldehyde dehydrogenase (NAD+) (ALDH, K00128) or aldehyde dehydrogenase family 7 member A1 (ALDH7A1, K14085) or aldehyde dehydrogenase family 9 member A1 (ALDH9A1, K00149)
4) a step with no known enzyme

[Logical definition]
K00657 K00274 (K00128,K14085,K00149) --

This module is GABA biosynthesis, eukaryotes, putrescine => GABA.
KEGG module M00135
Class: Pathway modules > Amino acid metabolism > Polyamine biosynthesis

[Pathways]
Arginine and proline metabolism (map00330)
Metabolic pathways (map01100)
